Ortholog: Mat/Ecp fimbriae outer membrane usher protein
KEGG ortholog K21966
Symbol: ecpC, matD

Functional classification
KEGG Orthology (KO) > Brite Hierarchies > Protein families: signaling and cellular processes > Secretion system
Secretion system > Chaperone-usher system > Mat/Ecp fimbriae assembly protein

Genes in model organisms
Escherichia coli K-12 MG1655: ecpC

Cross-references
COG: COG3188

References
Lehti TA et al. Mat fimbriae promote biofilm formation by meningitis-associated Escherichia coli. Microbiology 156:2408-17 (2010) PMID:20522494
